Organism: Homo sapiens
Location: Membrane; Multi-pass membrane protein
General function: Involved in transporter activity
Specific function: Prevents intracellular accumulation of high concentrations of myo-inositol (an osmolyte) that result in impairment of cellular function.
Domains: SSF (PF00474)

## Associated metabolites
Sodium

## Gene Ontology
Biological process: regulation of respiratory gaseous exchange; inositol metabolic process; peripheral nervous system development
Cellular component: integral to plasma membrane
Component: cell part; membrane
Function: transporter activity
Molecular function: myo-inositol:sodium symporter activity
Process: transmembrane transport; transport; establishment of localization

## References
PMID 10830953, PMID 7789985, PMID 9441750

Protein: Sodium/myo-inositol cotransporter (gene SLC5A3, UniProt P53794, HMDBP02757, locus 21q22.12); also called Na(+)/myo-inositol cotransporter, Solute carrier family 5 member 3, Sodium/myo-inositol transporter 1, SMIT1